Candidate Homo sapiens genes, from OCR of the figure and alias matching: FPR2, GPR37, GPR32, GPR18, LGR6

Caption: Biosynthetic pathways of SPMs leading to the production of lipoxins, resolvins, protectins, and maresins. SPMs are produced from their precursors arachidonic acid (AA), eicosapentaenoic acid (EPA), and docosahexaenoic acid (DHA). Key enzymes such as 5-LOX, 12-LOX and 15-LOX mediate the production of bioactive lipid mediators. Major known SPM receptors are shown on the right. Also depicted is the role of aspirin in inducing the specific aspirin-triggered lipoxin pathway via COX-2
Paper: Specialized pro-resolving mediators: key regulators in placental function and pregnancy complications. Luisa G. Sousa, et al. J Mol Med (Berl). 2025 Jun 7;103(8). PMC12343707, F1
Pathway figure: Biosynthetic pathways of SPMs leading to the production of lipoxins, resolvins, protectins, and maresins
